Srebf1 (sterol regulatory element binding transcription factor 1)
Mus musculus, PhosphoSitePlus regulatory sites

Protein type: DNA-binding; Membrane protein, integral; Membrane protein, multi-pass; Transcription factor
UniProt: Q9WTN3-4

Modified sites with a known effect (3):
- S265 phosphorylation: AIEKRYRsSINDKIV | domain HLH | function: molecular association, regulation | process: transcription, altered | other binding: DNA (disrupted) | note: regulates hepatic lipogenesis | PMID 19244231
- S266 phosphorylation: IEKRYRSsINDKIVE | domain HLH | function: molecular association, regulation | process: transcription, altered | other binding: DNA (disrupted) | note: regulates hepatic lipogenesis | PMID 19244231
- S329 phosphorylation: KSLKDLVsACGSGGG | function: molecular association, regulation; activity, inhibited | process: transcription, altered | other binding: DNA (disrupted) | note: regulates hepatic lipogenesis | PMID 19244231
